Source: MetaCyc pathway diagram

Processes:
1. toyocamycin + H2O => sangivamycin
   catalysed by: toyocamycin nitrile hydratase (ToyK, ToyL, ToyJ)

This is the pathway sangivamycin biosynthesis

Identifier: PWY-6721
